MNXR155061: Cytochrome b6/f complex periplasm

Reaction: PMF [side 1] + Heme B located in the Cytochrome-b6/f complex, twice protonated [side 2] + Plastosemiquinone located at the stromal side of the Cytochrome-b6/f complex [side 2] = PMF [side 2] + Heme B located in the Cytochrome-b6/f complex, triply protonated [side 2] + Plastosemiquinone located at the stromal side of the Cytochrome-b6/f complex [side 2]
Not balanced or not checked. Transport between compartments.
Compounds:
- PMF (MNXM01; mnx:PMF), H, charge 1, SMILES [H+]
- Heme B located in the Cytochrome-b6/f complex, twice protonated (MNXM1093144; biggM:hemeB2p)
- Plastosemiquinone located at the stromal side of the Cytochrome-b6/f complex (MNXM1094028; biggM:pqb6s)
- Heme B located in the Cytochrome-b6/f complex, triply protonated (MNXM1093145; biggM:hemeB3p)
- Plastosemiquinone located at the stromal side of the Cytochrome-b6/f complex (MNXM1094030; biggM:pqhb6s)

The same reaction in each source database:
- BiGG CBFCpe (Cytochrome b6/f complex periplasm): Heme B located in the Cytochrome-b6/f complex, triply protonated [y] + Plastosemiquinone located at the stromal side of the Cytochrome-b6/f complex [y] = H+ [cytosol] + Heme B located in the Cytochrome-b6/f complex, twice protonated [y] + Plastosemiquinone located at the stromal side of the Cytochrome-b6/f complex [y]
- BiGG CBFCue (Cytochrome b6/f complex): Heme B located in the Cytochrome-b6/f complex, triply protonated [u] + Plastosemiquinone located at the stromal side of the Cytochrome-b6/f complex [u] = H+ [cytosol] + Heme B located in the Cytochrome-b6/f complex, twice protonated [u] + Plastosemiquinone located at the stromal side of the Cytochrome-b6/f complex [u]
